Caption: Proposed endogenous 1-butanol pathway in Y. lipolytica. This pathway and all the enzymes were predicted by homology search using Blastp program. All the Y. lipolytica enzymes are homologues to those in the endogenous 1-butanol production pathway of S. cerevisiae
Paper: An oleaginous yeast platform for renewable 1-butanol synthesis based on a heterologous CoA-dependent pathway and an endogenous pathway. Aiqun Yu, et al. Microb Cell Fact. 2018;17:166. PMC6201493, F3
Pathway figure: Proposed endogenous 1-butanol pathway in Y
